A compound

Properties
Formula: C20H20O6
Exact mass: 356.1260
Mol weight: 356.37

Classification
Phytochemical compounds > Terpenoids > Diterpenoids (C20) > Clerodanes

The compound described above: Plaunol B
KEGG compound C09166

Cross-references
CAS: 69749-00-4
PubChem: 11358
ChEBI: 8265
KNApSAcK: C00003471
J-GLOBAL: J19.595B
